purR regulon
Bacillus subtilis 168, CoryneRegNet 7

Regulator gene: BSU_00470, transcriptional regulator of the purine biosynthesis operon (PurR-pRpp)

Targets (9):
- guaC (BSU_32130), GMP reductase (NADP-dependent): site TATATAAGGCGAACATTTCATATATTATACTTTTAAATATTCGTTTTTAGGAG, experimental (DBTBS), PMID 11591660
Operon starting at BSU_24320
  - nusB (BSU_24320), transcription termination factor NusB: site CGTGAAATCCGAATAATCATATTAAGGTGTGTGAAAATATTCGGTAATAGGGT, experimental (DBTBS), PMID 11591660
- purA (BSU_40420), adenylosuccinate synthetase: site GAATGGAAGCGAACGAATATAGATTTACAATAAATTAATGTTCGGATTTACAAT, experimental (DBTBS), PMID 1722815, 7638212, 9393704, 10368157, 11591660, 16163456
Operon starting at BSU_06420
  - purE (BSU_06420), N5-carboxyaminoimidazole ribonucleotide mutase: site AATTGATCTAAAACACGAACATTAGTAGAATGAATTTTTGTATCGTTCGATAATATCGTTGACA, experimental (DBTBS), PMID 3036807, 2495272, 2536750, 1722815, 7638212, 9393704, 10919400, 11591660, 12837784, 15986885, 16786280
Operon starting at BSU_00470
  - purR (BSU_00470), transcriptional regulator of the purine biosynthesis operon (PurR-pRpp): site GATTAAATCCGTATGTTAAGTTATATTGATCTTAAAATATTCGGATTTTGGGG, experimental (DBTBS), PMID 7638212, 9393704, 11591660
Operon starting at BSU_15470
  - pyrR (BSU_15470), transcriptional attenuator and uracil phosphoribosyltransferase activity: site GGAGAATATGTCGAATTTGAAGCGCCGCTTCCCGAGGATATGGCAGAATTAATCGAAAACCTCAGA, experimental (DBTBS), PMID 9393704
- glyA (BSU_36900), serine hydroxymethyltransferase: site AATAAATTCCGAACTTTAAATTAAATTTAAGTTATTAATATTCGTTTTTACCAATAAAAA, experimental (DBTBS), PMID 11591660
- pbuG (BSU_06370), hypoxanthine/guanine permease: site TGTTTATTACGAACAAAATCCGATTTTGCGCGACTATTGTTCGCTTTTTGTAT, experimental (DBTBS), PMID 11591660
Operon starting at BSU_22070
  - xpt (BSU_22070), xanthine phosphoribosyltransferase: site CTTGAAATACGAATGATATCTAAAAAAACAAAATTAAAGTTCGGGAATTTTTA, experimental (DBTBS), PMID 11591660
